EC 3.2.1.55: non-reducing end alpha-L-arabinofuranosidase (BRENDA) (part 9 of 17)
Reaction: hydrolysis of terminal non-reducing alpha-L-arabinofuranoside residues in alpha-L-arabinosides

Protein in Butyrivibrio fibrisolvens: GS113 [Hespell 1992, Kaneko 1994, Gilead 1995, Schwarz 1995, Luonteri 1999, Yanai 2000]; studied in [Manin 1994]; NCFB 2249; GS113 [Schyns 1994]
Natural substrates and products in Butyrivibrio fibrisolvens: beet arabinan + H2O -> L-arabinose + ? [Hespell 1992, Manin 1994, Gilead 1995, Luonteri 1999, Yanai 2000]; corn endosperm xylan + H2O -> L-arabinose + ? [Hespell 1992]; oat spelt xylan + H2O -> L-arabinose + ? [Hespell 1992, Gilead 1995, Schwarz 1995]
Substrates and products in Butyrivibrio fibrisolvens: 4-nitrophenyl alpha-L-arabinofuranoside + H2O -> 4-nitrophenol + alpha-L-arabinofuranose [Hespell 1992]; arabinoxylobiose + H2O -> L-arabinose + xylobiose [Hespell 1992, Manin 1994]; methylumbelliferyl-alpha-L-arabinofuranoside + H2O -> methylumbelliferone [Hespell 1992, Schwarz 1995]; no release of sugars from cellulose, carboxymethyl cellulose or ara-arabinogalactan, no activity on arabinoxylobiose linked to coumaric or ferulic acid [Hespell 1992]; phenyl alpha-L-arabinofuranoside + H2O => L-arabinose + phenol [Hespell 1992, Manin 1994, Schyns 1994, Kaneko 1994, Gilead 1995, Schwarz 1995, Luonteri 1999, Yanai 2000]
Activators (+) in Butyrivibrio fibrisolvens: L-arabinose (inducer of AF activity) [Gilead 1995]; xylan (induces enzyme activity) [Gilead 1995]
KM in Butyrivibrio fibrisolvens: 0.66 mM for 4-nitrophenyl alpha-L-arabinofuranoside [Hespell 1992]; 0.7 mM for 4-nitrophenyl alpha-L-arabinofuranoside [Hespell 1992]
Specific activity in Butyrivibrio fibrisolvens: 7.1 µmol/min/mg [Hespell 1992]; 95 µmol/min/mg (extracellular enzyme activity) [Gilead 1995]
Localisation in Butyrivibrio fibrisolvens: cytoplasm [Hespell 1992, Schyns 1994, Gilead 1995]
Subunits in Butyrivibrio fibrisolvens: octamer (8 * 31000) [Hespell 1992]; octamer [Gilead 1995]
Molecular weight in Butyrivibrio fibrisolvens: 31000 Da (8 * 31000) [Hespell 1992]; 240000 Da [Hespell 1992]
pH optimum in Butyrivibrio fibrisolvens: 6-6.5 [Hespell 1992]; 6 [Hespell 1992, Manin 1994, Yanai 2000]
Temperature optimum in Butyrivibrio fibrisolvens: 45 °C [Hespell 1992]; 55 °C [Hespell 1992]; 50 °C [Schyns 1994, Yanai 2000]
pH stability in Butyrivibrio fibrisolvens: 4-8 (fairly stable) [Hespell 1992]
Thermal stability in Butyrivibrio fibrisolvens: 45 °C (relatively stable up to) [Hespell 1992]; 55 °C (stable to) [Hespell 1992]; 45 °C [Kaneko 1994]
Storage in Butyrivibrio fibrisolvens: -20°C, purified enzyme loses less than 20% of its activity in 30 days [Hespell 1992]
Cloning in Butyrivibrio fibrisolvens: XS gene cloned and expressed in Escherichia coli, the recombinant 60 kDa protein shows XS and AF activities [Hespell 1992]; gene xylB encoding AF, heterologously cloned in Escherichia coli [Manin 1994]

Protein in Thermoclostridium stercorarium: studied in [Manin 1994, Schwarz 1995, Debeche 2000, Tsujibo 2002]; arfB (O08457) [Matsuo 2000, Lee 2001, Beylot 2001b]
Natural substrates and products in Thermoclostridium stercorarium: oat spelt xylan + H2O -> L-arabinose + ? [Schwarz 1995, Debeche 2000, Tsujibo 2002]
Substrates and products in Thermoclostridium stercorarium: L-arabinogalactan + H2O -> L-arabinose + ? [Manin 1994, Schwarz 1995, Matsuo 2000, Lee 2001]; L-arabinoxylan + H2O => L-arabinose + ? [Manin 1994, Schwarz 1995, Debeche 2000, Matsuo 2000, Lee 2001, Beylot 2001b, Tsujibo 2002]; p-nitrophenyl-alpha-L-arabinofuranoside + H2O -> p-nitrophenol + L-arabinose [Manin 1994, Schwarz 1995, Debeche 2000, Matsuo 2000, Lee 2001, Beylot 2001b, Tsujibo 2002]; phenyl alpha-L-arabinofuranoside + H2O => L-arabinose + phenol [Manin 1994, Schwarz 1995, Debeche 2000, Matsuo 2000, Lee 2001, Beylot 2001b, Tsujibo 2002]; 4-nitrophenyl beta-D-glucopyranoside + H2O -> 4-nitrophenol + D-glucopyranose (0.26% of activity observed with p-nitrophenyl-alpha-L-arabinofuranoside) [Schwarz 1995]; alkyl-alpha-arabinofuranoside + H2O -> L-arabinose + alkyl alcohol [Schwarz 1995]; aryl-alpha-arabinofuranoside + H2O -> L-arabinose + aryl alcohol [Schwarz 1995]; methylumbelliferyl-alpha-L-arabinofuranoside + H2O -> methylumbelliferone [Schwarz 1995]; p-nitrophenyl-beta-D-galactopyranoside + H2O -> 4-nitrophenol + beta-D-galactopyranose (0.33% of activity observed with p-nitrophenyl-alpha-L-arabinofuranoside) [Schwarz 1995]; p-nitrophenyl-beta-D-xylopyranoside + H2O -> 4-nitrophenol + beta-D-xylopyranose (0.44% of activity observed with p-nitrophenyl-alpha-L-arabinofuranoside) [Schwarz 1995]
Inhibitors (-) in Thermoclostridium stercorarium: Cu2+ [Schwarz 1995, Debeche 2000, Tsujibo 2002]; ethanol (slight inhibition) [Schwarz 1995]; Hg2+ [Schwarz 1995, Debeche 2000, Tsujibo 2002]; p-hydroxymercuribenzoate [Schwarz 1995]; SDS [Schwarz 1995]; Zn2+ [Schwarz 1995]
Specific activity in Thermoclostridium stercorarium: 883 µmol/min/mg (recombinant arfB gene product) [Schwarz 1995]
Localisation in Thermoclostridium stercorarium: extracellular [Schwarz 1995]
Subunits in Thermoclostridium stercorarium: tetramer (4 * 52000, SDS-PAGE) [Schwarz 1995]
Molecular weight in Thermoclostridium stercorarium: 52000 Da (zymogram staining) [Schwarz 1995]; 195000 Da (gel filtration) [Schwarz 1995]
pH optimum in Thermoclostridium stercorarium: 5 [Schwarz 1995, Tsujibo 2002]
Temperature optimum in Thermoclostridium stercorarium: 70 °C [Schwarz 1995]
Temperature range in Thermoclostridium stercorarium: 30-90 °C [Schwarz 1995]
Thermal stability in Thermoclostridium stercorarium: 70-90 °C (remarkably thermostable, half of its activity remains after 0.7 h at 90°C) [Schwarz 1995]; 85 °C (recombinant arfB gene product, stable up to) [Schwarz 1995]
Organic solvents in Thermoclostridium stercorarium: Ethanol (resistance to ethanol, neutral detergents and NaCl) [Schwarz 1995]
Cloning in Thermoclostridium stercorarium: gene, encoding AF, heterologously expressed in Escherichia coli JM83 [Manin 1994, Schwarz 1995]
Purification in Thermoclostridium stercorarium: recombinant protein, arfB gene product [Schwarz 1995]
Application in Thermoclostridium stercorarium: analysis (enzymatic tool for structural analysis of oligo- and polysaccharides) [Schwarz 1995]; degradation (application potential for industrial purposes, biomass degradation and refining, extremely low end-product inhibition by arabinose further increases its applicability) [Schwarz 1995]

Protein in Thermotoga maritima: studied in [Matsuo 2000, Lee 2001, Miyazaki 2005, Numan 2006, Xue 2006]; TM_0281 (Q9WYB7) [Dumbrepatil 2012]
Reaction and mechanism in Thermotoga maritima: 1,5-alpha-L-arabinofuranohexaose + 5 H2O = 6 alpha-L-arabinofuranose (the enzyme hydrolyze the glycosidic bond via the double-displacement mechanism in the active site of a funnel-shaped pocket, catalytic residues are the acid/base Glu172 and the enzymatic nucleophile Glu281) [Dumbrepatil 2012]
Natural substrates and products in Thermotoga maritima: L-arabinan + H2O -> ? [Dumbrepatil 2012]; L-arabinoxylan + H2O -> ? [Dumbrepatil 2012]; a highly thermostable exo-acting hemicellulase that exhibits a relatively higher activity towards arabinan and arabinoxylan, compared with other glycoside hydrolase 51 family enzymes [Dumbrepatil 2012]
Substrates and products in Thermotoga maritima: phenyl alpha-L-arabinofuranoside + H2O => L-arabinose + phenol [Matsuo 2000, Lee 2001]
Specific activity in Thermotoga maritima: no activity on p-nitrophenyl-alpha-L-arabinopyranoside substrate [Miyazaki 2005]
Function in Thermotoga maritima: evolution (the enzyme belongs to the glycoside hydrolase 51 family, GH51) [Dumbrepatil 2012]; tight domain associations found in the enzyme, such as an interdomain disulfide bond (Cys306 and Cys476) in each monomer, an extended arm (amino acids 374-385) at the dimer interface, and total 12 salt bridges in the hexamer, may account for the thermostability of the enzyme. One of the xylan binding determinants (Trp96) is identified in the active site, and a region of amino acids (374-385) protrudes out forming an obvious wall at the substrate-binding groove to generate a cavity. The altered cavity shape with a strong negative electrostatic distribution is likely related to the unique substrate preference of TmAFase towards branched polymeric substrates [Dumbrepatil 2012]
Subunits in Thermotoga maritima: the enzyme is organized by two domains: a catalytic N-terminal (beta/alpha)8-barrel domain and a C-terminal beta-strand sandwich domain, three-dimensional structure, interaction at the dimer interface, overview [Dumbrepatil 2012]
Molecular weight in Thermotoga maritima: 332000 Da (gel filtration) [Miyazaki 2005]; 332000 Da (method not mentioned) [Numan 2006]
pH optimum in Thermotoga maritima: 7 [Numan 2006]; 4.5 [Dumbrepatil 2012]
Temperature optimum in Thermotoga maritima: 90 °C (50% activity drop in 20 min at 100°C, thereafter reactivation occurs very slowly with half-life of 2.7 h) [Miyazaki 2005]; 90 °C [Numan 2006]; 80 °C [Dumbrepatil 2012]
Crystal structure in Thermotoga maritima: purified recombinant His-tagged enzyme in complex with a branched tetrasaccharide O-beta-D-xylopyranosyl-(1->4)-O-alpha-L-arabinofuranosyl-(1->3)-O-beta-D-xylopyranosyl-(1->4)-O-beta-D-xylopyranoside, sitting drop vapor-diffusion method, mixing 0.0015 ml of protein solution containing 14 mg/ml protein, 50 mM Tris-HCl, pH 7.5, 50 mM NaCl, and 5.0% 2-mercaptoethanol, with an equal volume of the reservoir solution, 16.1°C, X-ray diffraction structure determination and analysis [Dumbrepatil 2012]
Cloning in Thermotoga maritima: expressed in Escherichia coli [Miyazaki 2005]; high-level expression in Escherichia coli BL21-CodonPlus (DE3)-RIL [Xue 2006]; constitutive recombinant expression of His-tagged enzyme in Escherichia coli strain MC1061 [Dumbrepatil 2012]
Purification in Thermotoga maritima: 30 min heat treatment at 80°C, hydrophobic interaction, anion exchange and gel permeation column chromatography [Miyazaki 2005]; recombinant [Xue 2006]; recombinant His-tagged enzyme from Escherichia coli strain MC1061 by nickel affinity chromatography, dialysis, and gel filtration, to homogeneity [Dumbrepatil 2012]
Application in Thermotoga maritima: biotechnology (degradation of lignocellulose, hemicellulose and pectin) [Miyazaki 2005, Numan 2006]; nutrition (clarification of fruit juices for wine industry) [Miyazaki 2005, Numan 2006]; synthesis (application of the recombinant enzyme in the production of xylobiose) [Xue 2006]
Names used in Thermotoga maritima: AFase [Miyazaki 2005]; alpha-L-arabinofuranosidase [Miyazaki 2005, Numan 2006, Xue 2006, Dumbrepatil 2012]; alpha-L-Afase [Numan 2006]; alpha-L-arabinofuranoside arabinofuranohydrolase [Numan 2006]; AraF [Numan 2006]; TmAFase [Dumbrepatil 2012]

Protein in Streptomyces sp. SWU10: A0A2Z5VL17 [Phuengmaung 2018]
Substrates and products in Streptomyces sp. SWU10: birch wood xylan + H2O -> alpha-L-arabinofuranose + ? [Phuengmaung 2018]; no activity with 4-nitrophenyl alpha-L-arabinofuranoside and 4-nitropheny beta-D-xylopyranoside [Phuengmaung 2018]; sugar beet arabinan + H2O -> alpha-L-arabinofuranose + ? [Phuengmaung 2018]; sugar beet debranched arabinan + H2O -> alpha-L-arabinofuranose + ? [Phuengmaung 2018]; wheat arabinoxylan + H2O -> alpha-L-arabinofuranose + ? [Phuengmaung 2018]
Metals and ions in Streptomyces sp. SWU10: Ba2+ (128% activity at 1 mM) [Phuengmaung 2018]; Ca2+ (125% activity at 1 mM) [Phuengmaung 2018]; Mn2+ (115% activity at 1 mM) [Phuengmaung 2018]; not influenced by Na+, Ni2+, K+, and Co2+ [Phuengmaung 2018]
Inhibitors (-) in Streptomyces sp. SWU10: Ag+ (15% residual activity at 1 mM) [Phuengmaung 2018]; Cu2+ (18% residual activity at 1 mM) [Phuengmaung 2018]; EDTA (30% residual activity at 1 mM) [Phuengmaung 2018]; Fe2+ (22% residual activity at 1 mM) [Phuengmaung 2018]; Fe3+ (70% residual activity at 1 mM) [Phuengmaung 2018]; Hg2+ (59% residual activity at 1 mM) [Phuengmaung 2018]; Zn2+ (72% residual activity at 1 mM) [Phuengmaung 2018]
Specific activity in Streptomyces sp. SWU10: 0.04 µmol/min/mg (cell-free extract, at pH 5.0 and 50°C) [Phuengmaung 2018]; 1.29 µmol/min/mg (after 32.3fold purification, at pH 5.0 and 50°C) [Phuengmaung 2018]
Subunits in Streptomyces sp. SWU10: x * 49000, SDS-PAGE [Phuengmaung 2018]; x * 46232, calculated from amino acid sequence [Phuengmaung 2018]
pH optimum in Streptomyces sp. SWU10: 5 [Phuengmaung 2018]
pH range in Streptomyces sp. SWU10: 4-7 (more than 60% activity between pH 4.0 and 7.0) [Phuengmaung 2018]
Temperature optimum in Streptomyces sp. SWU10: 50 °C [Phuengmaung 2018]
Temperature range in Streptomyces sp. SWU10: 30-60 °C (about 55% activity at 30°C, about 70% activity at 40°C, 100% activity at 50°C, about 45% activity at 60°C) [Phuengmaung 2018]
pI in Streptomyces sp. SWU10: 6.1 (calculated from amino acid sequence) [Phuengmaung 2018]
pH stability in Streptomyces sp. SWU10: 4.1-10.5 (more than 70% of the initial enzymatic activity remain after 1 h at pH 4.1-10.0) [Phuengmaung 2018]
Thermal stability in Streptomyces sp. SWU10: 20-60 °C (the enzyme loses all activity after 1 h at 60°C. 60% activity remain after 1 h at 20-50°C) [Phuengmaung 2018]
Cloning in Streptomyces sp. SWU10: expressed in Escherichia coli Rosetta (DE3) cells [Phuengmaung 2018]
Purification in Streptomyces sp. SWU10: Ni-affinity column chromatography and Superdex 75 gel filtration [Phuengmaung 2018]
Names used in Streptomyces sp. SWU10: Abf62A [Phuengmaung 2018]; arabinoxylan arabinofuranohydrolase [Phuengmaung 2018]; AXH [Phuengmaung 2018]; swu62A [Phuengmaung 2018]

Protein in Monilinia fructigena: studied in [Kelly 1987, Hespell 1992]
Substrates and products in Monilinia fructigena: alpha-L-arabinofuranosyl 1-naphthol + H2O -> alpha-L-arabinofuranose + 1-naphthol [Kelly 1987]; alpha-L-arabinofuranosyl 3,4-dinitrophenol + H2O -> alpha-L-arabinofuranose + 3,4-dinitrophenol [Kelly 1987]; alpha-L-arabinofuranosyl 3,5-dinitrophenol + H2O -> alpha-L-arabinofuranose + 3,5-dinitrophenol [Kelly 1987]; alpha-L-arabinofuranosyl 4-bromoisoquinoline + H2O -> alpha-L-arabinofuranose + 4-bromoisoquinoline [Kelly 1987]; alpha-L-arabinofuranosyl 4-methylumbelliferone + H2O -> methylumbelliferone + alpha-L-arabinofuranose [Kelly 1987]; alpha-L-arabinofuranosyl 4-phenylphenol + H2O -> alpha-L-arabinofuranose + 4-phenylphenol [Kelly 1987]; p-nitrophenyl L-arabinoside + H2O -> L-arabinose + 4-nitrophenol [Kelly 1987]; p-nitrophenyl-alpha-L-arabinofuranoside + H2O -> p-nitrophenol + L-arabinose [Kelly 1987, Hespell 1992]; phenyl alpha-L-arabinofuranoside + H2O => L-arabinose + phenol [Kelly 1987, Hespell 1992]
Inhibitors (-) in Monilinia fructigena: 1-alpha-L-arabinofuranosylmethyl-3-p-nitrophenyltriazene [Kelly 1987]
KM in Monilinia fructigena: 0.09 mM for alpha-L-arabinofuranosyl 4-phenylphenol [Kelly 1987]; 0.22 mM for alpha-L-arabinofuranosyl 1-naphthol [Kelly 1987]; 0.48 mM for alpha-L-arabinofuranosyl 4-methylumbelliferone [Kelly 1987]; 0.71 mM for alpha-L-arabinofuranosyl 3,4-dinitrophenol [Kelly 1987]; 0.82 mM for p-nitrophenyl-alpha-L-arabinofuranoside [Kelly 1987]; 0.83 mM for alpha-L-arabinofuranosyl 3,5-dinitrophenol [Kelly 1987]; 4.1 mM for alpha-L-arabinofuranosyl 4-bromoisoquinoline [Kelly 1987]; 4.6 mM for alpha-L-arabinofuranosyl 4-phenylphenol [Kelly 1987]; 0.8 mM for p-nitrophenyl-alpha-L-arabinofuranoside [Hespell 1992]
Specific activity in Monilinia fructigena: 7.6 µmol/min/mg [Kelly 1987]; 9.4 µmol/min/mg (isoenzyme AFIII) [Kelly 1987]
Subunits in Monilinia fructigena: monomer [Kelly 1987]; monomer (1 * 35000) [Hespell 1992]
Molecular weight in Monilinia fructigena: 34000 Da (SDS-PAGE) [Kelly 1987]; 35000 Da (SDS-PAGE) [Kelly 1987]; 40000 Da (gel filtration) [Kelly 1987]; 35000 Da (1 * 35000) [Hespell 1992]; 40000 Da [Hespell 1992]
pH optimum in Monilinia fructigena: 4.1 (isozyme high molecular weight form) [Kelly 1987]; 5 (AFIII, isozyme low-MW form) [Kelly 1987]; 4 [Hespell 1992]
Purification in Monilinia fructigena: isoenzyme designated AFIII [Kelly 1987]

Protein in Streptomyces lividans: mutant IAF10-164; 66strain 1326 [Manin 1994]; 66; 66strain 1326 [Gilead 1995]; 66strain 1326 [Nogawa 1999, Debeche 2000, Tsujibo 2002, Shallom 2002a]; abfA (P53627) (66strain 1326) [Matsuo 2000]
Natural substrates and products in Streptomyces lividans: beet arabinan + H2O => L-arabinose + ? [Manin 1994]; rye flour arabinoxylan + H2O -> L-arabinofuranose + ? [Manin 1994]; wheat-flour arabinoxylan + H2O -> L-arabinofuranose + ? [Manin 1994]; beet arabinan + H2O -> L-arabinose + ? [Gilead 1995]
Substrates and products in Streptomyces lividans: arabinoxylobiose + H2O -> L-arabinose + xylobiose [Manin 1994]; L-arabinan + H2O -> (1,5-alpha-L-arabinose)25 + ? [Manin 1994, Gilead 1995, Matsuo 2000]; L-arabinoxylan + H2O => L-arabinose + ? [Manin 1994, Nogawa 1999, Debeche 2000, Matsuo 2000, Tsujibo 2002]; L-arabinoxylohexaose + H2O -> L-arabinose + ? [Manin 1994]; L-arabinoxylopentaose + H2O -> L-arabinose + ? [Manin 1994]; L-arabinoxylotetraose + H2O -> L-arabinose + ? [Manin 1994]; L-arabinoxylotriose + H2O -> L-arabinose + ? [Manin 1994]; no activity on p-nitrophenyl glycosides like alpha-L-arabinopyranose, beta-D-glucose, beta-D-galactopyranose, beta-D-cellobiose, alpha-L-mannopyranose, oat spelts xylan, xylan or arabinogalactan [Manin 1994]; p-nitrophenyl-alpha-L-arabinofuranoside + H2O -> p-nitrophenol + L-arabinose [Manin 1994, Nogawa 1999, Debeche 2000, Matsuo 2000, Tsujibo 2002, Shallom 2002a]; phenyl alpha-L-arabinofuranoside + H2O => L-arabinose + phenol [Manin 1994, Gilead 1995, Nogawa 1999, Debeche 2000, Matsuo 2000, Tsujibo 2002, Shallom 2002a]
KM in Streptomyces lividans: 0.6 mM for p-nitrophenyl-alpha-L-arabinofuranoside [Manin 1994]
Specific activity in Streptomyces lividans: 153 µmol/min/mg [Manin 1994]
Localisation in Streptomyces lividans: cytoplasm [Gilead 1995]
Subunits in Streptomyces lividans: hexamer (6 * 69000, SDS-PAGE) [Manin 1994]
Molecular weight in Streptomyces lividans: 69000 Da (6 * 69000, SDS-PAGE) [Manin 1994]; 72490 Da (calculated from DNA and amino acid sequence analysis) [Manin 1994]; 380000 Da (gel filtration) [Manin 1994]
pH optimum in Streptomyces lividans: 6 [Manin 1994]
Temperature optimum in Streptomyces lividans: 60 °C [Manin 1994, Nogawa 1999, Tsujibo 2002]
pH stability in Streptomyces lividans: 6 (stable for 12 h at 4°C) [Manin 1994]
Thermal stability in Streptomyces lividans: 68 °C (half-life 12 min) [Manin 1994]; 60 °C (loses activity completely after 10 min) [Tsujibo 2002]
Cloning in Streptomyces lividans: gene abfA encoding alpha-L-arabinofuranosidase homologously expressed in Streptomyces lividans by complementation of mutant IAF10-164 and DNA sequence determined, multicopy vector pIJ702 permits overproduction of the enzyme [Manin 1994]

Protein in Kuraishia capsulata: X91 [Yanai 2000]
Natural substrates and products in Kuraishia capsulata: beet arabinan + H2O => L-arabinose + ? [Yanai 2000]; grape glycoside + H2O -> ? [Yanai 2000]; larchwood arabinogalactan + H2O -> L-arabinose + ? [Yanai 2000]
Substrates and products in Kuraishia capsulata: 1,5-alpha-L-arabinobiose + H2O -> L-arabinose [Yanai 2000]; 1,5-alpha-L-arabinofuranohexaose + H2O -> L-arabinose + L-arabinopentaose [Yanai 2000]; 1,5-alpha-L-arabinotetraose + H2O -> L-arabinose [Yanai 2000]; 1,5-alpha-L-arabinotriose + 2 H2O -> 3 L-arabinose [Yanai 2000]; L-arabinan + H2O -> (1,5-alpha-L-arabinose)25 + ? [Yanai 2000]; L-arabinogalactan + H2O -> L-arabinose + ? [Yanai 2000]; L-arabinopentaose + H2O -> L-arabinotetraose + L-arabinose [Yanai 2000]; shows very little or no activity towards p-nitrophenyl alpha-L-rhamnopyranoside, p-nitrophenyl-beta-D-glucopyranoside, p-nitrophenyl-beta-D-xylopyranoside and p-nitrophenyl-beta-D-cellobioside [Yanai 2000]; p-nitrophenyl-alpha-L-arabinofuranoside + H2O -> p-nitrophenol + L-arabinose [Yanai 2000]; phenyl alpha-L-arabinofuranoside + H2O => L-arabinose + phenol [Yanai 2000]
Metals and ions in Kuraishia capsulata: Ca2+ (1 mM CaCl2, relative activity 105%) [Yanai 2000]; Fe2+ (1 mM FeCl2, relative activity 105%) [Yanai 2000]
Activators (+) in Kuraishia capsulata: 2-mercaptoethanol (1 mM, relative activity 102%) [Yanai 2000]
Inhibitors (-) in Kuraishia capsulata: Cu2+ [Yanai 2000]; Hg2+ [Yanai 2000]; p-chloromercuribenzoate [Yanai 2000]
Specific activity in Kuraishia capsulata: 36.3 µmol/min/mg [Yanai 2000]
Localisation in Kuraishia capsulata: intracellular [Yanai 2000]
Subunits in Kuraishia capsulata: tetramer (4 * 72000, SDS-PAGE) [Yanai 2000]
Molecular weight in Kuraishia capsulata: 72000 Da (4 * 72000, SDS-PAGE) [Yanai 2000]; 250000 Da (native-PAGE) [Yanai 2000]
pH optimum in Kuraishia capsulata: 6 [Yanai 2000]
pH range in Kuraishia capsulata: 3-10 [Yanai 2000]
Temperature optimum in Kuraishia capsulata: 50 °C [Yanai 2000]
pH stability in Kuraishia capsulata: 6-8 [Yanai 2000]
Thermal stability in Kuraishia capsulata: 10-60 °C [Yanai 2000]
Application in Kuraishia capsulata: nutrition (application of the enzyme in vinification process, fermentation of Muscat grape juice) [Yanai 2000]

Protein in Aspergillus oryzae: HL15 [Numan 2006]; abfB (Q2UIM2) [Yang 2006]
Substrates and products in Aspergillus oryzae: the recombinant enzyme releases L-arabinose from arabinose-containing polysaccharides such as lupin pectic galactan, corn hull arabinoxylan, sugar beet arabinan, and potato pectic galactan. Synergisms between the alpha-L-arabinofuranosidase and the endo-arabinanase from Streptomyces coelicolor for the degradation of arabinan and debranched arabinan are observed. The hydrolysis is most effcient when alphga-L-arabinofuranosidase and endo-arabinanase are in a ratio of 95:5 [Yang 2006]; p-nitrophenyl-alpha-L-arabinofuranoside + H2O -> p-nitrophenol + L-arabinofuranose [Yang 2006]
Specific activity in Aspergillus oryzae: 32 µmol/min/mg [Yang 2006]
Subunits in Aspergillus oryzae: x * 61000, SDS-PAGE [Yang 2006]
Molecular weight in Aspergillus oryzae: 60000 Da (SDS-PAGE) [Numan 2006]; 110000 Da (gel filtration) [Numan 2006]; 228000 Da (method unknown) [Numan 2006]; 61000 Da (x * 61000, SDS-PAGE) [Yang 2006]
pH optimum in Aspergillus oryzae: 5 [Numan 2006]; 5.5 [Numan 2006]; 4 [Yang 2006]
Temperature optimum in Aspergillus oryzae: 50 °C [Numan 2006]; 60 °C [Numan 2006]; 45 °C [Yang 2006]
pH stability in Aspergillus oryzae: 3-6 (30°C, 1 h, the enzyme retains almost full activity at pH values ranging from 3.0 to 6.0) [Yang 2006]; 7 (30°C, 1 h, activity is reduced by 80%) [Yang 2006]
Thermal stability in Aspergillus oryzae: 40 °C (stable up to) [Yang 2006]
Cloning in Aspergillus oryzae: expressed in Pichia pastoris [Yang 2006]
Purification in Aspergillus oryzae: recombinant [Yang 2006]
Application in Aspergillus oryzae: biotechnology (degradation of lignocellulose, hemicellulose and pectin) [Numan 2006]; food industry (clarification of fruit juices for wine industry) [Numan 2006]
Names used in Aspergillus oryzae: AbfA [Numan 2006]; AFase [Numan 2006]; alpha-L-Afase [Numan 2006, Yang 2006]; alpha-L-arabinofuranosidase [Numan 2006]; alpha-L-arabinofuranoside arabinofuranohydrolase [Numan 2006]; alpha-L-arabinofuranosidase B [Yang 2006]; AoAra54A [Yang 2006]

Protein in Acetivibrio clariflavus: studied in [Geng 2019]
Substrates and products in Acetivibrio clariflavus: 2,3-di-alpha-L-arabinofuranosyl xylotriose + H2O -> alpha-L-arabinose + ? [Geng 2019]; 2-alpha-L-arabinofuranosyl xylotriose + H2O -> alpha-L-arabinose + ? [Geng 2019]; 3-alpha-L-arabinofuranosyl xylobiose + H2O -> alpha-L-arabinose + ? [Geng 2019]; 4-nitrophenyl alpha-L-arabinopyranoside + H2O -> 4-nitrophenol + alpha-L-arabinopyranose [Geng 2019]; no activity with 4-nitrophenyl beta-D-xylopyranoside [Geng 2019]
Inhibitors (-) in Acetivibrio clariflavus: alpha-L-arabinose (the enzyme retains 80.6% activity in the presence of 50 mM and 55.3% activity in the presence of 167 mM) [Geng 2019]
IC50 in Acetivibrio clariflavus: 200 mM for alpha-L-arabinose (at pH 6.5 and 60°C) [Geng 2019]
KM in Acetivibrio clariflavus: 3.08 mM for 4-nitrophenyl alpha-L-arabinopyranoside (at pH 6.5 and 60°C) [Geng 2019]; 8.01 mM for 2-alpha-L-arabinofuranosyl xylotriose (at pH 6.5 and 60°C) [Geng 2019]; 32.6 mM for 3-alpha-L-arabinofuranosyl xylobiose (at pH 6.5 and 60°C) [Geng 2019]; 34.4 mM for 2,3-di-alpha-L-arabinofuranosyl xylotriose (at pH 6.5 and 60°C) [Geng 2019]
kcat in Acetivibrio clariflavus: 15.9 s-1 for 2,3-di-alpha-L-arabinofuranosyl xylotriose (at pH 6.5 and 60°C) [Geng 2019]; 55.2 s-1 for 2-alpha-L-arabinofuranosyl xylotriose (at pH 6.5 and 60°C) [Geng 2019]; 631.4 s-1 for 4-nitrophenyl alpha-L-arabinopyranoside (at pH 6.5 and 60°C) [Geng 2019]; 743.9 s-1 for 3-alpha-L-arabinofuranosyl xylobiose (at pH 6.5 and 60°C) [Geng 2019]
kcat/KM in Acetivibrio clariflavus: 0.5 mM-1 s-1 for 2,3-di-alpha-L-arabinofuranosyl xylotriose (at pH 6.5 and 60°C) [Geng 2019]; 6.9 mM-1 s-1 for 2-alpha-L-arabinofuranosyl xylotriose (at pH 6.5 and 60°C) [Geng 2019]; 22.8 mM-1 s-1 for 3-alpha-L-arabinofuranosyl xylobiose (at pH 6.5 and 60°C) [Geng 2019]; 205 mM-1 s-1 for 4-nitrophenyl alpha-L-arabinopyranoside (at pH 6.5 and 60°C) [Geng 2019]
Subunits in Acetivibrio clariflavus: x * 56000, SDS-PAGE [Geng 2019]; x * 56000, calculated from amino acid sequence [Geng 2019]
pH optimum in Acetivibrio clariflavus: 6.5 [Geng 2019]
Temperature optimum in Acetivibrio clariflavus: 60 °C [Geng 2019]
Temperature range in Acetivibrio clariflavus: 45-70 °C (more than 60% activity between 45 and 70°C) [Geng 2019]
Thermal stability in Acetivibrio clariflavus: 60-70 °C (at 60°C, the enzyme retains over 90% activity after a 2-day incubation and over 60% activity after a 6-day incubation. The enzyme remains approximately 58% activity after a 1-day incubation at 70°C) [Geng 2019]
Cloning in Acetivibrio clariflavus: expressed in Escherichia coli BL21(DE3) cells [Geng 2019]
Purification in Acetivibrio clariflavus: nickel column chromatography [Geng 2019]
Names used in Acetivibrio clariflavus: AbF51 [Geng 2019]; GH51 alpha-arabinofuranosidase [Geng 2019]

References:
[Kelly 1987] Kelly, M.A.; Sinnott, M.L.; Herrchen, M. Purification and mechanistic properties of an extracellular alpha-L-arabinofuranosidase from Monilinia fructigena (1987), Biochem. J., 245, 843-849.
[Hespell 1992] Hespell, R.B.; O'Bryan, P. Purification and characterization of an alpha-L-arabinofuranosidase from Butyrivibrio fibrisolvens GS113 (1992), Appl. Environ. Microbiol., 58, 1082-1088.
[Manin 1994] Manin, C.; Shareek, F.; Morosoli, R.; Klueppel, D. Purification and characterization of an alpha-L-arabinofuranosidase from Streptomyces lividans 66 and DNA sequence of the gene (abfA) (1994), Biochem. J., 302, 443-449.
[Schyns 1994] Schyns, P.J.Y.M.J.; de Frankrijker, J.; Zehnder, A.J.B.; Stams, A.J.M. Production, purification and characterization of an alpha-L-arabinofuranosidase from Bacteroides xylanolyticus X5-1 (1994), Appl. Microbiol. Biotechnol., 42, 548-554.
[Kaneko 1994] Kaneko, S.; Sano, M.; Kusakabe, I. Purification and some properties of alpha-L-arabinofuranosidase from Bacillus subtilis 3-6 (1994), Appl. Environ. Microbiol., 60, 3425-3428.
[Gilead 1995] Gilead, S.; Shoham, Y. Purification and characterization of alpha-L-arabinofuranosidase from Bacillus stearothermophilus T-6 (1995), Appl. Environ. Microbiol., 61, 170-174.
[Schwarz 1995] Schwarz, W.H.; Bronnenmeier, K.; Krause, B.; Lottspeich, F.; Staudenbauer, W.L. Debranching of arabinoxylan: Properties of the thermoactive recombinant alpha-L-arabinofuranosidase from Clostridium stercoarium (ArfB) (1995), Appl. Microbiol. Biotechnol., 43, 856-860.
[Luonteri 1999] Luonteri, E.; Kroon, P.A.; Tenkanen, M.; Teleman, A.; Williamson, G. Activity of an Aspergillus terreus alpha-arabinofuranosidase on phenolic-substituted oligosaccharides (1999), J. Biotechnol., 67, 41-48.
[Nogawa 1999] Nogawa, M.; Yatsui, K.; Tomioka, A.; Okada, H.; Morikawa, Y. An alpha-L-arabinofuranosidase from Trichoderma reesei containing a noncatalytic xylan-binding domain (1999), Appl. Environ. Microbiol., 65, 3964-3968.
[Debeche 2000] Debeche, T.; Cummings, N.; Connerton, I.; Debeire, P.; O'Donohue, M.J. Genetic and biochemical characterization of a highly thermostable alpha-L-arabinofuranosidase from Thermobacillus xylanilyticus (2000), Appl. Environ. Microbiol., 66, 1734-1736.
[Yanai 2000] Yanai, T.; Sato, M. Purification and characterization of a novel alpha-L-arabinofuranosidase from Pichia capsulata X91 (2000), Biosci. Biotechnol. Biochem., 64, 1181-1188.
[Matsuo 2000] Matsuo, N.; Kaneko, S.; Kuno, A.; Kobayashi, H.; Kusakabe, I. Purification, characterization and gene cloning of two alpha-L-arabinofuranosidases from Streptomyces chartreusis GS901 (2000), Biochem. J., 346, 9-15.
[Lee 2001] Lee, R.C.; Burton, R.A.; Hrmova, M.; Fincher, G.B. Barley arabinoxylan arabinofuranohydrolases: Purification, characterization and determination of primary structures from cDNA clones (2001), Biochem. J., 356, 181-189.
[Beylot 2001b] Beylot, M.H.; McKie, V.A.; Voragen, A.G.J.; Doeswijk-Voragen, C.H.L.; Gilbert, H.J. The Pseudomonas cellulosa glycoside hydrolase family 51 arabinofuranosidase exhibits wide substrate specificity (2001), Biochem. J., 358, 607-614.
[Tsujibo 2002] Tsujibo, H.; Takada, C.; Wakamatsu, Y.; Kosaka, M.; Tsuji, A.; Miyamoto, K.; Inamori, Y. Cloning and expression of an alpha-L-arabinofuranosidase gene (stxIV) from Streptomyces thermoviolaceus OPC-520 (2002), Biosci. Biotechnol. Biochem., 66, 434-438.
[Shallom 2002a] Shallom, D.; Belakhov, V.; Solomon, D.; Gilead-Gropper, S.; Baasov, T.; Shoham, G.; Shoham, Y. The identification of the acid-base catalyst of alpha-arabinofuranosidase from Geobacillus stearothermophilus T-6, a family 51 glycoside hydrolase (2002), FEBS Lett., 514, 163-167.
[Miyazaki 2005] Miyazaki, K. Hyperthermophilic alpha-L-arabinofuranosidase from Thermotoga maritima MSB8: molecular cloning, gene expression, and characterization of the recombinant protein (2005), Extremophiles, 9, 399-406.
[Numan 2006] Numan, M.T.; Bhosle, N.B. alpha-L-Arabinofuranosidases: the potential applications in biotechnology (2006), J. Ind. Microbiol. Biotechnol., 33, 247-260.
[Xue 2006] Xue, Y.; Wu, A.; Zeng, H.; Shao, W. High-level expression of an alpha-L-arabinofuranosidase from Thermotoga maritima in Escherichia coli for the production of xylobiose from xylan (2006), Biotechnol. Lett., 28, 351-356.
[Yang 2006] Yang, H.; Ichinose, H.; Nakajima, M.; Kobayashi, H.; Kaneko, S. Synergy between an alpha-L-arabinofuranosidase from Aspergillus oryzae and an endo-arabinanase from Streptomyces coelicolor for degradation of arabinan. (2006), Food Sci. Technol. Res., 12, 43-49.
[Dumbrepatil 2012] Dumbrepatil, A.; Park, J.M.; Jung, T.Y.; Song, H.N.; Jang, M.U.; Han, N.S.; Kim, T.J.; Woo, E.J. Structural analysis of alpha-L-arabinofuranosidase from Thermotoga maritima reveals characteristics for thermostability and substrate specificity (2012), J. Microbiol. Biotechnol., 22, 1724-1730.
[Geng 2019] Geng, A.; Wu, J.; Xie, R.; Wang, H.; Wu, Y.; Li, X.; Chang, F.; Sun, J. Highly thermostable GH51 alpha-arabinofuranosidase from Hungateiclostridium clariflavum DSM 19732 (2019), Appl. Microbiol. Biotechnol., 103, 3783-3793 .
[Phuengmaung 2018] Phuengmaung, P.; Kunishige, Y.; Sukhumsirichart, W.; Sakamoto, T. Identification and characterization of GH62 bacterial alpha-L-arabinofuranosidase from thermotolerant Streptomyces sp. SWU10 that preferentially degrades branched L-arabinofuranoses in wheat arabinoxylan (2018), Enzyme Microb. Technol., 112, 22-28 .